Pathway: Amine and polyamine biosynthesis
Organism: Thermus thermophilus

Class: Amine and polyamine biosynthesis

Member: N(4)-bis(aminopropyl)spermidine synthase, gene bpsA, UniProt P25125, EC 2.5.1.128
  2 S-adenosyl 3-(methylsulfanyl)propylamine + spermidine = N(4)-bis(aminopropyl)spermidine + 2 S-methyl-5'-thioadenosine + 2 H(+) [RHEA:44132]
  Location: Cytoplasm
  Evidence for the pathway: by sequence model
